Expression Profiling of Differentiating Emerin-Null Myogenic Progenitor Identifies Molecular Pathways Implicated in Their Impaired Differentiation
Expression Profiling of Differentiating Emerin-Null Myogenic Progenitor Identifies Molecular Pathways Implicated in Their Impaired Differentiation. Ashvin Iyer, et al. Cells. 2017 Dec;6(4):38. PMC5755497, F8a

Ingenuity pathway analysis of differentially expressed genes unique to emerin-null cells during transition from day 0 to day 1 of differentiation. (A,B) IPA identified the VEGF (A) and IGF-1 (B) signaling pathways as enriched. The network was generated through the use of IPA (Ingenuity Systems, www.ingenuity.com) on normalized mRNA values. Nodes represent molecules in a pathway, while the biological relationship between nodes is represented by a line (edge). Edges are supported by at least one reference in the Ingenuity Knowledge Base. The intensity of color in a node indicates the degree of up- (red) or down- (green) regulation. Nodes are displayed using shapes that represent the functional class of a gene product (Circle = Other, Nested Circle = Group or Complex, Rhombus = Peptidase, Square = Cytokine, Triangle = Kinase, Vertical ellipse = Transmembrane receptor). Edges are marked with symbols to represent the relationship between nodes (Line only = Binding only, Flat line = inhibits, Solid arrow = Acts on, Solid arrow with flat line = inhibits and acts on, Open circle = leads to, Open arrow = translocates to).

Possible Homo sapiens genes, matched automatically to the figure's text: VEGFA, PGF, VEGFB, VEGFC, VEGFD, GRB2, NOS3, FOS, NAP1L1, NRP1, OPTN, KDR, FLT4, HSPG2, PLCE1, PLCZ1, PLCB1, PLCB2, PLCB3, PLCB4, PLCD1, PLCD3, PLCD4, PLCG1, PLCG2, PIK3CA, PIK3CB, PIK3CD, PIK3CG, PIK3R3, PIK3R4, PIK3R5, PIK3R6, PIK3R1, PIK3R2, SHC1, SHC2, SHC3, SHC4, XYLT2, SOS1, SOS2, KRAS, HRAS, NRAS, ENO4, RAF1, MAP2K7, MAP2K1, MAP2K2, PLA2G4A, KAT5
